EC 2.4.1.15: alpha,alpha-trehalose-phosphate synthase (UDP-forming) (BRENDA) (part 5 of 6)

Protein in Neurospora crassa: studied in [Betz 1975, Noventa-Jordao 1996]
Substrates and products in Neurospora crassa: GDP-glucose + D-glucose 6-phosphate -> trehalose 6-phosphate + GDP (13% of the activity with UDPglucose) [Betz 1975]; UDPglucose + glucose 6-phosphate -> trehalose 6-phosphate + UDP (absolute specificity for glucose 6-phosphate) [Betz 1975]; UDPglucose + glucose 6-phosphate -> trehalose 6-phosphate + UDP [Noventa-Jordao 1996]
Metals and ions in Neurospora crassa: Mg2+ (activation) [Betz 1975]; Mg2+ (20 mM, enhances 2fold) [Betz 1975]
Inhibitors (-) in Neurospora crassa: AMP (10 mM 23% inhibition) [Betz 1975]; ATP (slight) [Betz 1975]; UDP (10 mM, 65% inhibition) [Betz 1975]; UMP (10 mM, 43% inhibition) [Betz 1975]; UTP [Betz 1975]; phosphate (enzyme is less sensitive to in vitro inhibition at 50°C than at 30°C. Fructose-6-phosphate partially relieves the inhibitory effect of phosphate at 30°C but not at 50°C) [Noventa-Jordao 1996]
KM in Neurospora crassa: 0.8 mM for UDPglucose [Betz 1975]; 8.3 mM for glucose 6-phosphate [Betz 1975]
Specific activity in Neurospora crassa: 31.48 µmol/min/mg [Betz 1975]
Source tissue in Neurospora crassa: mycelium [Betz 1975]
Purification in Neurospora crassa: partial [Betz 1975]

Protein in Anisakis simplex: studied in [Lopienska-Biernat 2014]
Metals and ions in Anisakis simplex: K+ (activates at 20 mM) [Lopienska-Biernat 2014]; Mg2+ (activates at 20 mM) [Lopienska-Biernat 2014]; Na+ (activates at 20 mM) [Lopienska-Biernat 2014]
Activators (+) in Anisakis simplex: trehalose (activates up to 25fold) [Lopienska-Biernat 2014]
Inhibitors (-) in Anisakis simplex: Ca2+ [Lopienska-Biernat 2014]; Co2+ [Lopienska-Biernat 2014]; Cu2+ [Lopienska-Biernat 2014]; D-fructose [Lopienska-Biernat 2014]; proline [Lopienska-Biernat 2014]; sorbitol [Lopienska-Biernat 2014]
Source tissue in Anisakis simplex: larva (third-stage, L3) [Lopienska-Biernat 2014]
pH optimum in Anisakis simplex: 7 [Lopienska-Biernat 2014]
Temperature optimum in Anisakis simplex: 55 °C [Lopienska-Biernat 2014]
Temperature range in Anisakis simplex: 20-50 °C (20% of maximal activity at 20°C and 50°C, inactive at 65°C) [Lopienska-Biernat 2014]
Names used in Anisakis simplex: TPS [Lopienska-Biernat 2014]; trehalose-6-phosphate synthase [Lopienska-Biernat 2014]

Protein in Actinoplanes sp.: tpS1 (A8QX04) [Lee 2008]
Substrates and products in Actinoplanes sp.: ADP-alpha-D-glucose + D-glucose 6-phosphate -> ADP + alpha,alpha-1,1-trehalose 6-phosphate (4% of the activity with UDP-glucose) [Lee 2008]; GDP-alpha-D-glucose + D-glucose 6-phosphate -> GDP + alpha,alpha-1,1-trehalose 6-phosphate (23% of the activity with UDP-glucose) [Lee 2008]; no substrate: CDP-glucose, fructose 6-phosphate [Lee 2008]; UDP-alpha-D-glucose + D-glucose 6-phosphate -> UDP + alpha,alpha-1,1-trehalose 6-phosphate [Lee 2008]
Metals and ions in Actinoplanes sp.: Mg2+ (95% stimulation) [Lee 2008]; Mn2+ (20% stimulation) [Lee 2008]
Inhibitors (-) in Actinoplanes sp.: EDTA [Lee 2008]; not inhibitory: 2-mercaptoethanol [Lee 2008]
Subunits in Actinoplanes sp.: x * 51000, calculated [Lee 2008]
Molecular weight in Actinoplanes sp.: 51000 Da (x * 51000, calculated) [Lee 2008]
pH optimum in Actinoplanes sp.: 7.5 [Lee 2008]
Temperature optimum in Actinoplanes sp.: 35 °C [Lee 2008]
Stability in Actinoplanes sp.: in phosphate or acetate buffers, the activity of TpS1 is decreased to 25% and 30%, respectively, of activity in Tris-HCl buffer [Lee 2008]
Cloning in Actinoplanes sp.: expression in Escherichia coli [Lee 2008]

Protein in Thermoproteus tenax: tpsp (G4RK44) (tpsp (G4RK44): bifunctional trehalose-6-phosphate synthase/phosphatase, EC 2.4.1.15 and EC 3.1.3.12) [Zaparty 2013]
Substrates and products in Thermoproteus tenax: alpha,alpha-trehalose 6-phosphate + H2O -> alpha,alpha-trehalose + phosphate [Zaparty 2013]; UDP-alpha-D-glucose + D-fructose 6-phosphate -> UDP + alpha,alpha-1,1-trehalose 6-phosphate (product: presence of glycosyltransferase protein is required) [Zaparty 2013]
Activators (+) in Thermoproteus tenax: glycosyltransferase (the Thermoproteus tenax trehalose-6-phosphate synthase/phosphatase (TPSP) exhibits high phosphatase activity, but requires activation by the co-expressed glycosyltransferase for bifunctional synthase/phosphatase activity. The glycosyltransferase mediated activation of trehalose-6-phosphate synthase activity relies on the fusion of both, trehalose-6-phosphate synthase and trehalose-6-phosphate phosphatase domain, in the TPSP enzyme. Activation is mediated by complex-formation in vivo) [Zaparty 2013]
Specific activity in Thermoproteus tenax: 3.5 µmol/min/mg (pH 7.0, 80°C) [Zaparty 2013]
Function in Thermoproteus tenax: physiological function (the fused trehalose-6-phosphate synthase/phosphatase TPSP consists of an N-terminal trehalose-6-phosphate synthase (TPS) and a C-terminal trehalose-6-phosphate phosphatase (TPP) domain. The gene is organized in an operon with a putative glycosyltransferase GT and a putative mechanosensitive channel MSC. The enzyme exhibits high phosphatase activity, but requires activation by the co-expressed GT for bifunctional synthase-phosphatase activity. The GT mediated activation of trehalose-6-phosphate synthase activity relies on the fusion of both, trehalose-6-phosphate synthase and trehalose-6-phosphate phosphatase domain, in the enzyme. Activation is mediated by complex-formation) [Zaparty 2013]
Subunits in Thermoproteus tenax: x * 81000, TPSP holoenzyme, x * 50000, isolated trehalose-6-phosphate synthase domain, x * 33000, isolated trehalose-6-phosphate phophatase domain [Zaparty 2013]
Molecular weight in Thermoproteus tenax: 33000 Da (x * 81000, TPSP holoenzyme, x * 50000, isolated trehalose-6-phosphate synthase domain, x * 33000, isolated trehalose-6-phosphate phophatase domain) [Zaparty 2013]; 50000 Da (x * 81000, TPSP holoenzyme, x * 50000, isolated trehalose-6-phosphate synthase domain, x * 33000, isolated trehalose-6-phosphate phophatase domain) [Zaparty 2013]; 81000 Da (x * 81000, TPSP holoenzyme, x * 50000, isolated trehalose-6-phosphate synthase domain, x * 33000, isolated trehalose-6-phosphate phophatase domain) [Zaparty 2013]
Temperature optimum in Thermoproteus tenax: 80 °C (assay at) [Zaparty 2013]
Cloning in Thermoproteus tenax: expression in Escherichia coli [Zaparty 2013]
Names used in Thermoproteus tenax: TPSP [Zaparty 2013]; TPSP (the bifunctional enzyme consists of an N-terminal trehalose-6-phosphate synthase and a C-terminal trehalose-6-phosphate phosphatase domain) [Zaparty 2013]; trehalose-6-phosphate synthase/phosphatase (the bifunctional enzyme consists of an N-terminal trehalose-6-phosphate synthase and a C-terminal trehalose-6-phosphate phosphatase domain) [Zaparty 2013]

Protein in Tribolium castaneum: A0A139WIW2 [Chen 2018]
Natural substrates and products in Tribolium castaneum: UDP-alpha-D-glucose + D-glucose 6-phosphate -> UDP + alpha,alpha-trehalose 6-phosphate [Chen 2018]
Function in Tribolium castaneum: malfunction (silencing the enzyme gene leads to molting deformities and high mortality rates via regulation of gene expression in the chitin biosynthetic pathway) [Chen 2018]
Source tissue in Tribolium castaneum: epidermis (low expression) [Chen 2018]; fat body (highest expression) [Chen 2018]; malpighian tubule (lowest expression) [Chen 2018]; midgut (low expression) [Chen 2018]
Post-translational modification in Tribolium castaneum: glycoprotein (the enzyme has two N-glycosylation sites) [Chen 2018]
Subunits in Tribolium castaneum: x * 93070, calculated from amino acid sequence [Chen 2018]
pI in Tribolium castaneum: 6.6 (calculated from amino acid sequence) [Chen 2018]
Names used in Tribolium castaneum: TPS [Chen 2018]; TPS1 (isoform) [Chen 2018]; TPS2 (isoform) [Chen 2018]; trehalose-6-phosphate synthase [Chen 2018]

Protein in Metarhizium anisopliae: isoform TPS 1 [Cai 2009]
Substrates and products in Metarhizium anisopliae: no substrates: fructose, fructose 6-phosphate, glucose, sucrose, and trehalose [Cai 2009]; UDP-alpha-D-glucose + D-glucose 6-phosphate -> UDP + alpha,alpha-1,1-trehalose 6-phosphate [Cai 2009]
Inhibitors (-) in Metarhizium anisopliae: phosphate (10 mM, 85% inhibition) [Cai 2009]
KM in Metarhizium anisopliae: 3.9 mM for D-glucose 6-phosphate (pH 7.0, 30°C) [Cai 2009]; 9.6 mM for UDP-glucose (pH 7.0, 30°C) [Cai 2009]
Subunits in Metarhizium anisopliae: x * 58000, SDS-PAGE [Cai 2009]
Molecular weight in Metarhizium anisopliae: 58000 Da (x * 58000, SDS-PAGE) [Cai 2009]
pH optimum in Metarhizium anisopliae: 6.5 [Cai 2009]
Temperature optimum in Metarhizium anisopliae: 40 °C [Cai 2009]
pH stability in Metarhizium anisopliae: 5-8 [Cai 2009]
Thermal stability in Metarhizium anisopliae: 35-50 °C [Cai 2009]
Cloning in Metarhizium anisopliae: expression in Pichia pastoris [Cai 2009]

Protein in Musca domestica: TPS (A0A060KYZ7) [Zhang 2019]
Function in Musca domestica: malfunction (increased mortality can be observed in enzyme-depleted larvae under bacterial infection) [Zhang 2019]; physiological function (the enzyme takes part in immune defense in Musca domestica via synthesizing its product trehalose) [Zhang 2019]
Expression in Musca domestica: up-regulated (enzyme transcription is upregulated following bacterial challenge by Escherichia coli or Staphylococcus aureus) [Zhang 2019]
Source tissue in Musca domestica: adult (highest expression) [Zhang 2019]; larva [Zhang 2019]; pupa [Zhang 2019]
Subunits in Musca domestica: x * 91800, calculated from amino acid sequence [Zhang 2019]
pI in Musca domestica: 6.8 (calculated from amino acid sequence) [Zhang 2019]
Cloning in Musca domestica: expressed in Escherichia coli DH5alpha cells [Zhang 2019]
Names used in Musca domestica: TPS [Zhang 2019]; trehalose-6-phosphate synthase [Zhang 2019]

Protein in Heortia vitessoides: studied in [Chen 2020]
Natural substrates and products in Heortia vitessoides: UDP-alpha-D-glucose + D-glucose 6-phosphate -> UDP + alpha,alpha-trehalose 6-phosphate [Chen 2020]
Function in Heortia vitessoides: malfunction (enzyme knockdown results in optimal interference at 24 h and 36 h postinjection and causes a sharp decline in the survival rate during the 5th instar larval-pupal stage and obviously abnormal or lethal phenotypes. Silencing of the enzyme inhibits chitin biosynthesis. Furthermore, the expression levels of two genes associated with lipid biosynthesis are upregulated) [Chen 2020]; physiological function (the enzyme is essential for the normal growth and development of Heortia vitessoides) [Chen 2020]
Expression in Heortia vitessoides: up-regulated (the enzyme is highly expressed after pupation or before molting) [Chen 2020]
Source tissue in Heortia vitessoides: fat body (high expression) [Chen 2020]; larva [Chen 2020]
Subunits in Heortia vitessoides: x * 93480, calculated from amino acid sequence [Chen 2020]
pI in Heortia vitessoides: 7.1 (calculated from amino acid sequence) [Chen 2020]
Names used in Heortia vitessoides: TPS [Chen 2020]; trehalose-6-phosphate synthase [Chen 2020]

Protein in Nilaparvata lugens: studied in [Tang 2019]
Function in Nilaparvata lugens: malfunction expression inhibition of isoform TPS3 leads to molting and wing deformity [Tang 2019]; physiological function the enzyme regulates trehalose metabolism and also mediates trehalase regulation of chitin synthesis and degradation pathways, and control insect molting process [Tang 2019]
Expression in Nilaparvata lugens: the relative expression level of isoform TPS1 gradually increases from 0 h of 4th instar to the highest level at the adult stage. The relative expression level of isoform TPS2 increases obviously from the end of 4th instar and is higher in the whole 5th instar. The expression of isoform TPS3 is relatively higher at the end of the 5th instar and the early stage of adult (up-regulated) [Tang 2019]
Subunits in Nilaparvata lugens: x * 88900, isoform TPS3, calculated from amino acid sequence [Tang 2019]
pI in Nilaparvata lugens: isoform TPS3, calculated from amino acid sequence 5.5 [Tang 2019]
Names used in Nilaparvata lugens: TPS1 isoform [Tang 2019]; TPS2 isoform [Tang 2019]; TPS3 isoform [Tang 2019]; trehalose-6-phosphate synthase [Tang 2019]
Organism in Nilaparvata lugens: brown planthopper [Tang 2019]

Protein in Schizosaccharomyces pombe: studied in [Blazquez 1994, Chen 2004]
Natural substrates and products in Schizosaccharomyces pombe: UDPglucose + glucose 6-phosphate -> trehalose 6-phosphate + UDP (alpha,alpha-trehalose 6-phosphate synthase is dispensable for growth on glucose but not for spore germination) [Blazquez 1994]; UDPglucose + glucose 6-phosphate -> trehalose 6-phosphate + UDP (the enzyme does not play a role in the control of glycolysis) [Blazquez 1994]; trehalose is able to protect the integrity of the cells against a variety of environmental stresses such as desiccation, dehydration, heat, cold, and oxidation, probably via reduction of protein denaturation through protein-trehalose interactions [Chen 2004]; UDP-alpha-D-glucose + D-glucose 6-phosphate -> UDP + alpha,alpha-trehalose 6-phosphate (step in trehalose biosynthesis) [Chen 2004]
Substrates and products in Schizosaccharomyces pombe: UDPglucose + glucose 6-phosphate -> trehalose 6-phosphate + UDP [Blazquez 1994]; UDP-alpha-D-glucose + D-glucose 6-phosphate -> UDP + alpha,alpha-trehalose 6-phosphate [Chen 2004]
Cloning in Schizosaccharomyces pombe: overexpression of the enzyme incresases stress resistance of yeast cells [Chen 2004]
Names used in Schizosaccharomyces pombe: TPS1 [Chen 2004]; trehalose-6-phosphate synthase [Chen 2004]

Protein in Rhizopus arrhizus: A0A0B5WYD4 (i.e. Mucormycosis agent or Rhizopus arrhizus var. delemar) [Ozer Uyar 2016]
Natural substrates and products in Rhizopus arrhizus: UDP-glucose + D-glucose 6-phosphate -> UDP + alpha,alpha-trehalose 6-phosphate [Ozer Uyar 2016]
Function in Rhizopus arrhizus: physiological function (in fungi, trehalose-6-phosphate synthase 1 plays a key role in the biosynthesis of trehalose) [Ozer Uyar 2016]
Source tissue in Rhizopus arrhizus: mycelium [Ozer Uyar 2016]
Subunits in Rhizopus arrhizus: x * 97800, about, sequence calculation [Ozer Uyar 2016]
Molecular weight in Rhizopus arrhizus: 97800 Da (x * 97800, about, sequence calculation) [Ozer Uyar 2016]
Cloning in Rhizopus arrhizus: gene RoTPS1, DNA and amino acid sequence determination and analysis, sequence comparisons, cloning in Escherichia coli strain DH5alpha, recombinant expression in Saccharomyces cerevisiae strain YSH 290 and secretion of the recombinant enzyme [Ozer Uyar 2016]
Names used in Rhizopus arrhizus: TPS1 [Ozer Uyar 2016]; trehalose-6-phosphate synthase [Ozer Uyar 2016]; trehalose-6-phosphate synthase 1 [Ozer Uyar 2016]

Protein in Leptinotarsa decemlineata: studied in [Shi 2016]
Natural substrates and products in Leptinotarsa decemlineata: UDP-alpha-D-glucose + D-glucose 6-phosphate -> UDP + alpha,alpha-trehalose 6-phosphate [Shi 2016]
Function in Leptinotarsa decemlineata: malfunction (enzyme knockdown decreases hemolymph trehalose content and causes larval and pupal lethality. Enzyme knockdown survivors have a smaller amount of chitin and show elevated feeding on foliage) [Shi 2016]
Source tissue in Leptinotarsa decemlineata: brain-corpora cardiaca-corpora allata complex [Shi 2016]; epidermis [Shi 2016]; fat body [Shi 2016]; hemolymph [Shi 2016]; larva [Shi 2016]
Names used in Leptinotarsa decemlineata: TPS [Shi 2016]; trehalose-6-phosphate synthase [Shi 2016]

Protein in Zea mays: lines CML 311 and CML 551 [Acosta-Perez 2020]
Natural substrates and products in Zea mays: UDP-alpha-D-glucose + D-glucose 6-phosphate -> UDP + alpha,alpha-trehalose 6-phosphate [Acosta-Perez 2020]
Expression in Zea mays: up-regulated (in the case of expression of the TPS-3 gene, drought resistant seedlings significantly increase during the first 30 min and again 2 h later to decrease to normal levels from 4 h until 72 h. In susceptible seedlings on the other hand, there was an upregulation in the expression of TPS-3 from 2 to 6 h, and then a downregulation of the expression to the 12 h after start of stress conditions) [Acosta-Perez 2020]
Source tissue in Zea mays: seedling [Acosta-Perez 2020]
Subunits in Zea mays: x * 76230, isoform TPS-2, calculated from amino acid sequence [Acosta-Perez 2020]; x * 97390, isoform TPS-3, calculated from amino acid sequence [Acosta-Perez 2020]
Names used in Zea mays: TPS [Acosta-Perez 2020]; TPS-2 [Acosta-Perez 2020]; TPS-3 [Acosta-Perez 2020]; trehalose-6-phosphate synthase [Acosta-Perez 2020]

Protein in Aspergillus fumigatus: tpsA (Q4WLM9) [Miao 2017]
Natural substrates and products in Aspergillus fumigatus: UDP-alpha-D-glucose + D-glucose 6-phosphate -> UDP + alpha,alpha-trehalose 6-phosphate [Miao 2017]
Metals and ions in Aspergillus fumigatus: Mg2+ (5 mM used in assay conditions) [Miao 2017]
Inhibitors (-) in Aspergillus fumigatus: validoxylamine A [Miao 2017]
Crystal structure in Aspergillus fumigatus: enzyme bound to either UDPG or UDP-alpha-D-glucose and D-glucose 6-phosphate or inhibitor validoxylamine A and UDP, hanging drop vapor diffusion method, using 0.1 M sodium malonate, pH 8.0, 0.1 M Tris, pH 8.0, and 30% (w/v) polyethylene glycol 1000 [Miao 2017]
Cloning in Aspergillus fumigatus: expressed in Escherichia coli BL21(DE3)pLysS cells [Miao 2017]
Purification in Aspergillus fumigatus: Ni-NTA column chromatography and Superdex S200 gel filtration [Miao 2017]
Names used in Aspergillus fumigatus: TPS1 [Miao 2017]; trehalose-6-phosphate synthase [Miao 2017]

Protein in Locusta migratoria manilensis: tps (A8D372) [Cui 2009]
Source tissue in Locusta migratoria manilensis: fat body [Cui 2009]; gut [Cui 2009]; hemolymph [Cui 2009]; leg muscle [Cui 2009]
Subunits in Locusta migratoria manilensis: x * 91976, calculated [Cui 2009]
Molecular weight in Locusta migratoria manilensis: 91976 Da (x * 91976, calculated) [Cui 2009]
pI in Locusta migratoria manilensis: 6.1 (calculated) [Cui 2009]

Protein in Penaeus chinensis: TPS (G8XQS8) (gene TPS) [Zhang 2012]
Substrates and products in Penaeus chinensis: yeast functional complementation analysis shows that DvTPS has neither trehalose-6-phosphate synthase nor trehalose-6-phosphate phospatase activity [Zhang 2012]
Function in Penaeus chinensis: physiological function (DvTPS increases the salt tolerance of the organism, overview) [Zhang 2012]
Expression in Penaeus chinensis: down-regulated (with the increase of the salt concentration in the medium, the expression of DvTPS has a slight decrease of 17% in 5 M NaCl compared with 0.5 M condition) [Zhang 2012]
Source tissue in Penaeus chinensis: DvTPS expression pattern, overview [Zhang 2012]
Cloning in Penaeus chinensis: gene tps, a single copy, genetic structure, DNA and amino acid sequence determination and analysis, wild-type realtime PCR expression and promoter region analysis, expression in Saccharomyces cerevisiae tps1DELTA mutant YSH290 strain leading to no functional complementation [Zhang 2012]
Names used in Penaeus chinensis: TPS [Zhang 2012]; trehalose-6-phosphate synthase [Zhang 2012]

Protein in Saccharomyces pastorianus: studied in [Cabib 1958]
Substrates and products in Saccharomyces pastorianus: UDPglucose + glucose 6-phosphate -> trehalose 6-phosphate + UDP [Cabib 1958]
Metals and ions in Saccharomyces pastorianus: Mg2+ (25 mM, 2fold increase of activity) [Cabib 1958]
Inhibitors (-) in Saccharomyces pastorianus: NaCl (0.2 M, 35% loss of activity) [Cabib 1958]; phosphate (33 mM, 50% inhibition) [Cabib 1958]
Specific activity in Saccharomyces pastorianus: 0.3 µmol/min/mg [Cabib 1958]
pH optimum in Saccharomyces pastorianus: 6.6 [Cabib 1958]

Protein in Ginkgo biloba: Q5D6D9 [Wu 2006]
Source tissue in Ginkgo biloba: leaf (expression of GbTPS is up-regulated by cold, NaCl, mannitol and drought treatments) [Wu 2006]; root (expression of GbTPS is up-regulated by cold, NaCl, mannitol and drought treatments) [Wu 2006]
Subunits in Ginkgo biloba: x * 97000, calculated from sequence [Wu 2006]
Molecular weight in Ginkgo biloba: 97000 Da (x * 97000, calculated from sequence) [Wu 2006]
pI in Ginkgo biloba: 5.83 (calculated from sequence) [Wu 2006]
Names used in Ginkgo biloba: GbTPS [Wu 2006]

Protein in Helicoverpa armigera: B5TD29 [Xu 2009]
Substrates and products in Helicoverpa armigera: UDP-alpha-D-glucose + D-glucose 6-phosphate -> UDP + alpha,alpha-1,1-trehalose 6-phosphate [Xu 2009]
Source tissue in Helicoverpa armigera: fat body [Xu 2009]; activity of trehalose-6-phosphate synthase during larval-pupal development is significantly higher in diapause-type individuals than in nondiapause individuals and is closely correlated with the changes in the trehalose content. mRNA is detected at high levels in the late stage of sixth larval instar and the early middle stage of diapause-destined pupae [Xu 2009]
Subunits in Helicoverpa armigera: x * 60000, SDS-PAGE [Xu 2009]
Molecular weight in Helicoverpa armigera: 60000 Da (x * 60000, SDS-PAGE) [Xu 2009]
Cloning in Helicoverpa armigera: overexpression in the Bombyx mori baculovirus expression system [Xu 2009]

Protein in Adineta vaga: gene TPS [Hespeels 2015]
Function in Adineta vaga: evolution (Adineta vaga likely has acquired its trehalose biosynthesis and hydrolysis genes by horizontal gene transfers. The four trehalose-6-phosphate synthase TPS copies of Adineta vaga appear more closely related to plant and fungi proteins, as well as to some protists, whereas the seven TRE copies of the gene encoding trehalase fall in bacterial clades) [Hespeels 2015]; physiological function (possible signaling role of trehalose-6-phosphate or trehalose in the dessication process, sugars are proposed to play a role in osmotic adjustment, to stabilize biomolecules and membranes, and to act as a replacement for water) [Hespeels 2015]
Source tissue in Adineta vaga: bdelloids show low tps gene expression levels, but strong overexpression of the TPS genes is observed when bdelloids enter desiccation. Quantitative expression analysis [Hespeels 2015]
Cloning in Adineta vaga: gene tps, four copies, DNA and amino acid sequence determination and analysis, phylogenetic analysis and tree, quantitative reverse transcriptase PCR enzyme expression analysis and profile [Hespeels 2015]
Names used in Adineta vaga: TPS [Hespeels 2015]; trehalose-6-phosphate synthase [Hespeels 2015]

Protein in Thermus thermophilus RQ-1: otsA (Q7WUI7) (gene otsA) [Silva 2005]
Natural substrates and products in Thermus thermophilus RQ-1: UDP-alpha-D-glucose + D-glucose 6-phosphate -> UDP + alpha,alpha-trehalose 6-phosphate (first step in one of 2 existing trehalose biosynthesis pathways, plays a role in osmoadaptation) [Silva 2005]
Substrates and products in Thermus thermophilus RQ-1: ADP-alpha-D-glucose + D-glucose 6-phosphate -> ADP + alpha,alpha-trehalose 6-phosphate (less effective than UDP-glucose) [Silva 2005]; GDP-alpha-D-glucose + D-glucose 6-phosphate -> GDP + alpha,alpha-trehalose 6-phosphate (much less effective than UDP-glucose) [Silva 2005]; donor substrate specificity in descending order: UDP-glucose, TDP-glucose, ADP-glucose, GDP-glucose, no activity with mannose-6-phosphate, fructose 6-phosphate, or glucose 1,6-diphosphate as acceptors [Silva 2005]; UDP-alpha-D-glucose + D-glucose 6-phosphate -> UDP + alpha,alpha-trehalose 6-phosphate (best substrates, absolutely specific for D-glucose 6-phosphate) [Silva 2005]

Protein in Cyberlindnera jadinii NCIM/ Y500: studied in [Sengupta 2011]
Natural substrates and products in Cyberlindnera jadinii NCIM/ Y500: UDP-alpha-D-glucose + D-glucose 6-phosphate -> UDP + alpha,alpha-trehalose 6-phosphate [Sengupta 2011]
Substrates and products in Cyberlindnera jadinii NCIM/ Y500: ADP-alpha-D-glucose + D-glucose 6-phosphate -> ADP + alpha,alpha-trehalose 6-phosphate (ADP-glucose is the best donor substrate) [Sengupta 2011]; GDP-alpha-D-glucose + D-glucose 6-phosphate -> GDP + alpha,alpha-trehalose 6-phosphate (cf. EC 2.4.1.36) [Sengupta 2011]; ADP-gucose is the best donor substrate, and displays highest activity of 4.23 U/mg, followed by UDPG with 2.016 U/mg and GDPG with 1.609 U/mg. TDPG displays activity of 0.95 U/mg [Sengupta 2011]; TDP-alpha-D-glucose + D-glucose 6-phosphate -> TDP + alpha,alpha-trehalose 6-phosphate [Sengupta 2011]

Protein in Actinoplanes sp. SN223/29: tpS1 (A8QX04) [Lee 2008]
Substrates and products in Actinoplanes sp. SN223/29: ADP-alpha-D-glucose + D-glucose 6-phosphate -> ADP + alpha,alpha-1,1-trehalose 6-phosphate (4% of the activity with UDP-glucose) [Lee 2008]; GDP-alpha-D-glucose + D-glucose 6-phosphate -> GDP + alpha,alpha-1,1-trehalose 6-phosphate (23% of the activity with UDP-glucose) [Lee 2008]; no substrate: CDP-glucose, fructose 6-phosphate [Lee 2008]; UDP-alpha-D-glucose + D-glucose 6-phosphate -> UDP + alpha,alpha-1,1-trehalose 6-phosphate [Lee 2008]

Protein in Arthrobacter alpinus: otsA (C7EZF1) [Chen 2017]
Natural substrates and products in Arthrobacter alpinus: ADP-alpha-D-glucose + D-glucose 6-phosphate -> ADP + alpha,alpha-trehalose 6-phosphate [Chen 2017]
Function in Arthrobacter alpinus: malfunction (an otsA deletion mutant has significantly reduced intracellular trehalose levels compared to the wild-type strain and exhibits an apparent markedly slower growth rate in low osmolarity medium) [Chen 2017]; physiological function (the enzyme functions as a cytoskeletal element regulating cell morphology) [Chen 2017]
Names used in Arthrobacter alpinus: OtsA [Chen 2017]

Protein in Aspergillus niger: studied in [Arisan-Atac 1996]
Natural substrates and products in Aspergillus niger: UDPglucose + glucose 6-phosphate -> trehalose 6-phosphate + UDP (trehalose-6-phosphate synthase A affects citrate accumulation by Aspergillus niger under conditions of high glycolytic flux) [Arisan-Atac 1996]
Substrates and products in Aspergillus niger: UDPglucose + glucose 6-phosphate -> trehalose 6-phosphate + UDP [Arisan-Atac 1996]
Cloning in Aspergillus niger: preparation of a recombinant strain carrying multiple copies of ggsA by cotransformation [Arisan-Atac 1996]

References:
[Betz 1975] Betz, R.; Holldorf, A.W. Kinetic and biological properties of trehalose phosphate synthase from Neurospora crassa (1975), Biochem. Soc. Trans., 3, 988-989.
[Cabib 1958] Cabib, E.; Leloir, L.F. The biosynthesis of trehalose phosphate (1958), J. Biol. Chem., 231, 259-275.
[Arisan-Atac 1996] Arisan-Atac, I.; Wolschek, M.F.; Kubicek, C.P. Trehalose-6-phosphate synthase A affects citrate accumulation by Aspergillus niger under conditions of high glycolytic flux (1996), FEMS Microbiol. Lett., 140, 77-83.
[Noventa-Jordao 1996] Noventa-Jordao, M.A.; de Lourdes, M.; Polizeli, T.M.; Bonini, B.M.; Jorge, J.A.; Terenzi, H.F. Effects of temperature shifts on the activities of Neurospora crassa glycogen synthase, glycogen phosphorylase and trehalose-6-phosphate synthase (1996), FEBS Lett., 378, 32-36.
[Blazquez 1994] Blazquez, M.A.; Stucka, R.; Feldmann, H.; Gancedo, C. Trehalose-6-P synthase is dispensable for growth on glucose but not for spore germination in Schizosaccharomyces pombe (1994), J. Bacteriol., 176, 3895-3902.
[Silva 2005] Silva, Z.; Alarico, S.; da Costa, M.S. Trehalose biosynthesis in Thermus thermophilus RQ-1: biochemical properties of the trehalose-6-phosphate synthase and trehalose-6-phosphate phosphatase (2005), Extremophiles, 9, 29-36.
[Chen 2004] Chen, Q.; Haddad, G.G. Role of trehalose phosphate synthase and trehalose during hypoxia: from flies to mammals (2004), J. Exp. Biol., 207, 3125-3129.
[Wu 2006] Wu, W.; Pang, Y.; Shen, G.A.; Lu, J.; Lin, J.; Wang, J.; Sun, X.; Tang, K. Molecular cloning, characterization and expression of a novel trehalose-6-phosphate synthase homologue from Ginkgo biloba (2006), J. Biochem. Mol. Biol., 39, 158-166.
[Lee 2008] Lee, J.S.; Hai, T.; Pape, H.; Kim, T.J.; Suh, J.W. Three trehalose synthetic pathways in the acarbose-producing Actinoplanes sp. SN223/29 and evidence for the TreY role in biosynthesis of component C (2008), Appl. Microbiol. Biotechnol., 80, 767-778.
[Xu 2009] Xu, J.; Bao, B.; Zhang, Z.F.; Yi, Y.Z.; Xu, W.H. Identification of a novel gene encoding the trehalose phosphate synthase in the cotton bollworm, Helicoverpa armigera (2009), Glycobiology, 19, 250-257.
[Cui 2009] Cui, S.; Xia, Y. Isolation and characterization of the trehalose-6-phosphate synthase gene from Locusta migratoria manilensis (2009), Insect Sci., 16, 287-295.
[Cai 2009] Cai, Z.; Peng, G.; Cao, Y.; Liu, Y.; Jin, K.; Xia, Y. Trehalose-6-phosphate synthase 1 from Metarhizium anisopliae: clone, expression and properties of the recombinant (2009), J. Biosci. Bioeng., 107, 499-505.
[Sengupta 2011] Sengupta, S.; Lahiri, S.; Banerjee, S.; Bashistha, B.; Ghosh, A.K. Arginine mediated purification of trehalose-6-phosphate synthase (TPS) from Candida utilis: its characterization and regulation (2011), Biochim. Biophys. Acta, 1810, 1346-1354.
[Zhang 2012] Zhang, J.; Wang, J.; Li, F.; Sun, Y.; Yang, C.; Xiang, J. A trehalose-6-phosphate synthase gene from Chinese shrimp, Fenneropenaeus chinensis (2012), Mol. Biol. Rep., 39, 10219-10225.
[Zaparty 2013] Zaparty, M.; Hagemann, A.; Bräsen, C.; Hensel, R.; Lupas, A.N.; Brinkmann, H.; Siebers, B. The first prokaryotic trehalose synthase complex identified in the hyperthermophilic crenarchaeon Thermoproteus tenax. (2013), PLoS One, 8, e61354.
[Ozer Uyar 2016] Ozer Uyar, E.; Yuecel, M.; Hamamci, H. Cloning and expression of trehalose-6-phosphate synthase 1 from Rhizopus oryzae (2016), J. Basic Microbiol., 56, 459-468.
[Hespeels 2015] Hespeels, B.; Li, X.; Flot, J.F.; Pigneur, L.M.; Malaisse, J.; Da Silva, C.; Van Doninck, K. Against all odds: trehalose-6-phosphate synthase and trehalase genes in the bdelloid rotifer Adineta vaga were acquired by horizontal gene transfer and are upregulated during desiccation (2015), PLoS ONE, 10, e0131313.
[Lopienska-Biernat 2014] Lopienska-Biernat, E.; Czubak, M.; Zaobidna, E.; Rokicki, J. Properties of trehalose-6-phosphate synthase and trehalose-6-phosphate phosphatase in third-stage larvae of the nematode Anisakis simplex - preliminary studies (2014), Russ. J. Nematol., 22, 131-140.
[Chen 2017] Chen, X.; An, L.; Fan, X.; Ju, F.; Zhang, B.; Sun, H.; Xiao, J.; Hu, W.; Qu, T.; Guan, L.; Tang, S.; Chen, T.; Liu, G.; Dyson, P. A trehalose biosynthetic enzyme doubles as an osmotic stress sensor to regulate bacterial morphogenesis (2017), PLoS Genet., 13, e1007062 .
[Chen 2018] Chen, Q.W.; Jin, S.; Zhang, L.; Shen, Q.D.; Wei, P.; Wei, Z.M.; Wang, S.G.; Tang, B. Regulatory functions of trehalose-6-phosphate synthase in the chitin biosynthesis pathway in Tribolium castaneum (Coleoptera Tenebrionidae) revealed by RNA interference (2018), Bull. Entomol. Res., 108, 388-399 .
[Zhang 2019] Zhang, Y.; Wang, F.; Feng, Q.; Wang, H.; Tang, T.; Huang, D.; Liu, F. Involvement of trehalose-6-phosphate synthase in innate immunity of Musca domestica (2019), Dev. Comp. Immunol., 91, 85-92 .
[Shi 2016] Shi, J.F.; Xu, Q.Y.; Sun, Q.K.; Meng, Q.W.; Mu, L.L.; Guo, W.C.; Li, G.Q. Physiological roles of trehalose in Leptinotarsa larvae revealed by RNA interference of trehalose-6-phosphate synthase and trehalase genes (2016), Insect Biochem. Mol. Biol., 77, 52-68 .
[Chen 2020] Chen, J.X.; Lyu, Z.H.; Wang, C.Y.; Cheng, J.; Lin, T. RNA interference of a trehalose-6-phosphate synthase gene reveals its roles in the biosynthesis of chitin and lipids in Heortia vitessoides (Lepidoptera Crambidae) (2020), Insect Sci., 27, 212-223 .
[Miao 2017] Miao, Y.; Tenor, J.L.; Toffaletti, D.L.; Maskarinec, S.A.; Liu, J.; Lee, R.E.; Perfect, J.R.; Brennan, R.G. Structural and in vivo studies on trehalose-6-phosphate synthase from pathogenic fungi provide insights into its catalytic mechanism, biological necessity, and potential for novel antifungal drug design (2017), mBio, 8, e00643-17 .
[Acosta-Perez 2020] Acosta-Perez, P.; Camacho-Zamora, B.D.; Espinoza-Sanchez, E.A.; Gutierrez-Soto, G.; Zavala-Garcia, F.; Abraham-Juarez, M.J.; Sinagawa-Garcia, S.R. Characterization of trehalose-6-phosphate synthase and trehalose-6-phosphate phosphatase genes and analysis of its differential expression in maize (Zea mays) seedlings under drought stress (2020), Plants (Basel), 9, 315 .
[Tang 2019] Tang, B.; Shen, Q.; Zeng, B.; Xiao, Z.; Qiu, L.; Pan, B.; Li, K.; Zhang, D. Characteristics, developmental expression and RNAi effect analysis of a novel trehalose-6-phosphate synthase gene in Nilaparvata lugens (2019), Sci. Agric. Sin., 52, 466-477 .